Pathway figure: Gut bacterial peptides with autoimmunity potential as environmental trigger for late onset complex diseases: In–silico study
Paper: Gut bacterial peptides with autoimmunity potential as environmental trigger for late onset complex diseases: In–silico study. Sapna Negi, et al. PLoS One. 2017;12(7):e0180518. PMC5498033, F3

Caption: Shorter the distance between disease node and human candidate protein node higher are the number of gut bacterial species possessing autoimmune candidate peptide targeting corresponding human candidate protein. Green circular nodes are metabolic genes as defined by KEGG metabolic pathway.
